Phenylalanine
Homo sapiens, Comparative Toxicogenomics Database, MeSH D010649

Interactions in context:
- MAPT protein mutant form results in decreased abundance of Phenylalanine (PMID 39172838)
- PF-06840003 inhibits the reaction [MAPT protein mutant form results in decreased abundance of Phenylalanine] (PMID 39172838)

Effects on cell and tissue processes:
- [Malathion results in increased alpha-amino acid metabolic process] which results in decreased abundance of Phenylalanine, in Hep G2 Cells (PMID 30673264)
- [Hydrogen Peroxide affects amino acid biosynthetic process] which results in increased abundance of Phenylalanine, in Myocytes, Cardiac, Cell Line, Transformed (PMID 35227738)
- [[Melatonin co-treated with ortho-topolin riboside] affects amino acid metabolic process] which results in increased abundance of Phenylalanine, in Lung, Cell Line, Tumor (PMID 38325522)
- [Methotrexate affects amino acid metabolic process] which results in increased abundance of Phenylalanine, in Lymphocytes, Cell Line, Tumor (PMID 36531023)
- [mono-(2-ethylhexyl)phthalate affects amino acid metabolic process] which results in decreased abundance of Phenylalanine, in Adipocytes (PMID 22017230)
- [ortho-topolin riboside affects amino acid metabolic process] which results in decreased abundance of Phenylalanine, in A549 Cells (PMID 35066937)
- [ortho-topolin riboside affects amino acid metabolic process] which results in decreased abundance of Phenylalanine, in Lung, Cell Line, Tumor (PMID 38325522)
- [shuanghuang shengbai affects amino acid metabolic process] which affects the abundance of Phenylalanine, in Lung, Cell Line, Tumor, Serum (PMID 36933457)
- Liraglutide inhibits the reaction [[Pyruvaldehyde affects cellular metabolic process] which results in decreased abundance of Phenylalanine], in Neural Stem Cells, Cell Line, Tumor (PMID 35985417)
- [Pyruvaldehyde affects cellular metabolic process] which results in decreased abundance of Phenylalanine, in Neural Stem Cells, Cell Line, Tumor (PMID 35985417)
- [[Vehicle Emissions results in increased abundance of Air Pollutants] which affects cellular metabolic process] which affects the abundance of Phenylalanine, in Lung (PMID 37141245)
- [[Air Pollutants results in increased abundance of [Particulate Matter co-treated with Nitrogen Dioxide]] which affects L-phenylalanine metabolic process] which affects the abundance of Phenylalanine, in Serum (PMID 35091019)
- [[Polystyrenes results in increased abundance of Microplastics] which affects metabolic process] which results in decreased abundance of Phenylalanine, in Liver, Epithelial Cells, Cell Line, Transformed (PMID 38065500)
- Phenylalanine results in increased negative regulation of toxin transport, in MCF-7 Cells (PMID 28174119)
- Phenylalanine results in increased negative regulation of toxin transport, in Neural Stem Cells, Cell Line, Tumor (PMID 28174119)
- Phenylalanine results in increased negative regulation of toxin transport, in Astrocytes, Cell Line, Tumor (PMID 28174119)
- [Phenylalanine results in increased negative regulation of toxin transport] which results in decreased import of beta-N-methylamino-L-alanine, in MCF-7 Cells (PMID 28174119)
- [Phenylalanine results in increased negative regulation of toxin transport] which results in decreased import of beta-N-methylamino-L-alanine, in Neural Stem Cells, Cell Line, Tumor (PMID 28174119)
- [Phenylalanine results in increased negative regulation of toxin transport] which results in decreased import of beta-N-methylamino-L-alanine, in Astrocytes, Cell Line, Tumor (PMID 28174119)
